ERG28, Erg28p (Saccharomyces cerevisiae S288c)
==============================================

Lipid-related gene in the LIPID MAPS Proteome Database (LMP007207). Gene ID 856767. UniProt P40030.

Synonyms: BUD18
Alternate names: Erg28p
Function: Has a role as a scaffold to help anchor ERG25, ERG26 and ERG27 to the endoplasmic reticulum. May also be responsible for facilitating their interaction. {ECO:0000269 PubMed:11160377}.
Similarity: Belongs to the ERG28 family. {ECO:0000305}.
Subcellular Location: Endoplasmic reticulum membrane {ECO:0000305 PubMed:12119386}; Multi-pass membrane protein {ECO:0000305 PubMed:12119386}.
Subunit: Heterotetramer of ERG25, ERG26, ERG27 and ERG28. ERG28 acts as a scaffold to tether ERG27 and other 4,4-demethylation- related enzymes, forming a demethylation enzyme complex, in the endoplasmic reticulum. Interacts with ERG25, ERG26 and ERG27. Also interacts with ERG1, ERG3, ERG5, ERG6 and ERG11. {ECO:0000269 PubMed:12119386, ECO:0000269 PubMed:15522820, ECO:0000269 PubMed:15995173}.
GO function: protein binding, bridging (IPI)
GO process: ergosterol biosynthetic process (IDA)
GO component: endoplasmic reticulum membrane (IDA); integral component of membrane (IEA)
Domains: Erg28